# Ifnar2 (interferon (alpha and beta) receptor 2)

Organism: Mus musculus
Source: PhosphoSitePlus regulatory sites

Modified sites with a known effect (1):
- Y510 phosphorylation: DADVGDGyIMR____ | function: phosphorylation | process: signaling pathway regulation | note: induces STAT phosphorylation and signaling | PMID 36118237

Protein type: Membrane protein, integral; Receptor, cytokine
UniProt: O35664
